FANCD2+FANCI+UBB
Organism: Homo sapiens
Identifier: complex of P0CG47_Q9BXW9_Q9NVI1

Regulation collected from pathway and interaction resources:
1. Signalling regulators without a cited paper, each activates FANCD2+FANCI+UBB: FANCL+UBE2T [KEGG-MEDICUS]

Intercellular roles and location: intracellular